Target: ANKRD26
Organism: Homo sapiens
Identifier: Q9UPS8
Protein name: Ankyrin repeat domain-containing protein 26

Regulation collected from pathway and interaction resources:
1. ATM (Serine-protein kinase ATM) acts on ANKRD26 [SPIKE; PMID 17525332]
2. FLI1 (Friend leukemia integration 1 transcription factor) represses transcription of ANKRD26 [SIGNOR; PMID 24430186]
3. FOXP3 (Forkhead box protein P3) regulates transcription of ANKRD26 [HTRIdb; PMID 20554955]
4. RUNX1 (Runt-related transcription factor 1) represses transcription of ANKRD26 [SIGNOR; PMID 24430186]

Intercellular roles and location: intracellular